A KEGG ortholog group

Functional classification:
- KEGG Orthology (KO) > Brite Hierarchies > Protein families: signaling and cellular processes > Cilium and associated proteins
- Cilium and associated proteins > Motile cilia and associated proteins > Other motile cilia associated proteins

This ortholog is RIB43A-like with coiled-coils protein.
KEGG ortholog K25475
Symbol: RIBC

Genes in model organisms:
- Homo sapiens (human): RIBC1, RIBC2
- Mus musculus (house mouse): Ribc1, Ribc2
- Drosophila melanogaster (fruit fly): CG7264
- Rattus norvegicus (rat): Ribc2, Ribc1
- Danio rerio (zebrafish): ribc2, ribc1

References:
- Xiong M et al. A common variant rs2272804 in the 5'UTR of RIBC2 inhibits downstream gene expression by creating an upstream open reading frame. Eur Rev Med Pharmacol Sci 24:3839-3848 (2020) doi:10.26355/eurrev_202004_20851
